Reaction: Enzyme-inhibitor complex (MNXM1099741) = IDH1 (MNXM1100238) + 2-(N-[2-(Benzimidazol-1-yl)acetyl]-3-fluoroanilino)-N-cyclohexyl-2-(2-methylphenyl)acetamide (MNXM819793)
Not balanced or not checked.
Compounds:
- Enzyme-inhibitor complex (MNXM1099741; sabiorkM:30233)
- IDH1 (MNXM1100238; sabiorkM:31254)
- 2-(N-[2-(Benzimidazol-1-yl)acetyl]-3-fluoroanilino)-N-cyclohexyl-2-(2-methylphenyl)acetamide (MNXM819793; sabiorkM:31299), C30H31FN4O2, charge 0, SMILES CC1=CC=CC=C1C(C(O)=NC1CCCCC1)N(C(=O)CN1C=NC2=CC=CC=C21)C1=CC=CC(F)=C1

The same reaction in each source database:
- SABIO-RK: IDH1 + 2-(N-[2-(Benzimidazol-1-yl)acetyl]-3-fluoroanilino)-N-cyclohexyl-2-(2-methylphenyl)acetamide = Enzyme-inhibitor complex

Names: isocitrate dehydrogenase (NADP(+))
EC numbers: 1.1.1.42 (isocitrate dehydrogenase (NADP(+)))
Source identifiers: SABIO-RK 15190
MetaNetX MNXR172958
